Type: protein
Organism: Homo sapiens

Targets:
- [this protein] up-regulates the activity of BID by phosphorylation at Ser64, Thr59. PMID 11583622
- [this protein] up-regulates the activity of CACNA1S by phosphorylation at Ser1575. PMID 20937870
- [this protein] up-regulates the activity of CD163 by phosphorylation at Ser1085. PMID 11298324
- [this protein] up-regulates the activity of CTNNB1 by phosphorylation at Thr112, Ser29, Thr102. PMID 12432063
- [this protein] up-regulates the activity of EIF5 by phosphorylation at Ser390, Ser174, Ser389. PMID 11861906
- [this protein] up-regulates the activity of FGF14 by phosphorylation at Ser228, Ser230. PMID 26917740
- [this protein] up-regulates the activity of RNF7 by phosphorylation at Thr10. PMID 12748192
- [this protein] up-regulates the activity of SCN2A by phosphorylation at Ser1112, Ser1124, Ser1126. PMID 19064667
- [this protein] up-regulates the activity of SEC63 by phosphorylation at Ser574, Ser576, Ser748. PMID 23287549
- [this protein] stabilizes SORT1 by phosphorylation at Ser825. PMID 25805502
- [this protein] up-regulates the activity of USO1 by phosphorylation at Ser942. PMID 10931861
- [this protein] destabilizes ATF4 by phosphorylation at Ser215. PMID 23123191
- [this protein] down-regulates the activity of CTDP1 by phosphorylation at Ser575, Ser740. PMID 12591939
- [this protein] down-regulates IKZF1 by phosphorylation at Thr23, Ser63, Ser13, Ser101, Ser295. PMID 21750978
- [this protein] down-regulates SET by phosphorylation at Ser9. PMID 23374587
- [this protein] acts, with unknown effect, on BRCA1 by phosphorylation at Ser1572. PMID 10403822
- [this protein] acts, with unknown effect, on CDC34 by phosphorylation at Ser231, Thr233, Ser203, Ser236, Ser222. PMID 11546811, PMID 12037680
- [this protein] acts, with unknown effect, on [this protein] by phosphorylation at Ser2. PMID 1939094
- [this protein] acts, with unknown effect, on HOXB6 by phosphorylation at Ser214. PMID 10327653
- [this protein] acts, with unknown effect, on IRS1 by phosphorylation at Thr88, Thr811, Thr502, Ser330, Ser24, Ser99. PMID 8349691
- [this protein] acts, with unknown effect, on MME by phosphorylation at Ser6. PMID 8943850
- [this protein] acts, with unknown effect, on OCLN by phosphorylation at Ser408, Thr404. PMID 12804768

Regulator: CSNK2B
Identifier: P67870
Protein name: Casein kinase II subunit beta